Reaction catalysed:
- alpha-L-rhamnose = beta-L-rhamnose
Rhea reactions: alpha-L-rhamnose = beta-L-rhamnose (RHEA:25584)
Pathways recorded on its proteins:
- Carbohydrate metabolism; L-rhamnose metabolism (99)
- Carbohydrate degradation; L-rhamnose degradation (1)

Swiss-Prot proteins (100 in 100 organisms):
- Acidiphilium cryptum (strain JF-5): rhaM (A5G2T9)
- Agrobacterium fabrum (strain C58 / ATCC 33970) (Agrobacterium tumefaciens (strain C58)): rhaM (A9CFA8)
- Bacillus subtilis (strain 168): rhaM (O05263)
- Bacteroides thetaiotaomicron (strain ATCC 29148 / DSM 2079 / JCM 5827 / CCUG 10774 / NCTC 10582 / VPI-5482 / E50): rhaM (Q8A044)
- Brucella anthropi (strain ATCC 49188 / DSM 6882 / CCUG 24695 / JCM 21032 / LMG 3331 / NBRC 15819 / NCTC 12168 / Alc 37) (Ochrobactrum anthropi): rhaM (A6X4W8)
- Burkholderia ambifaria (strain ATCC BAA-244 / DSM 16087 / CCUG 44356 / LMG 19182 / AMMD) (Burkholderia cepacia (strain AMMD)): rhaM (Q0BA68)
- Burkholderia ambifaria (strain MC40-6): rhaM (B1YMY7)
- Burkholderia cenocepacia (strain HI2424): rhaM (A0KDV0)
- Burkholderia orbicola (strain AU 1054): rhaM (Q1BGJ2)
- Burkholderia orbicola (strain MC0-3): rhaM (B1KAV4)
- Citrobacter koseri (strain ATCC BAA-895 / CDC 4225-83 / SGSC4696): rhaM (A8AL34)
- Clostridium beijerinckii (strain ATCC 51743 / NCIMB 8052) (Clostridium acetobutylicum): rhaM (A6LQL0)
- Cronobacter sakazakii (strain ATCC BAA-894) (Enterobacter sakazakii): rhaM (A7ML65)
- Dinoroseobacter shibae (strain DSM 16493 / NCIMB 14021 / DFL 12): rhaM (A8LS71)
- Enterobacter sp. (strain 638): rhaM (A4WGA0)
- Enterococcus faecalis (strain ATCC 700802 / V583): rhaM (Q838L0)
- Escherichia coli (strain 55989 / EAEC): rhaM (B7L9F7)
- Escherichia coli (strain ATCC 8739 / DSM 1576 / NBRC 3972 / NCIMB 8545 / WDCM 00012 / Crooks): rhaM (B1IVH7)
- Escherichia coli (strain K12 / DH10B): rhaM (B1XB68)
- Escherichia coli (strain K12 / MC4100 / BW2952): rhaM (C5A069)
- Escherichia coli (strain K12): rhaM (P32156)
- Escherichia coli (strain SE11): rhaM (B6I4P3)
- Escherichia coli (strain SMS-3-5 / SECEC): rhaM (B1LMU1)
- Escherichia coli (strain UTI89 / UPEC): rhaM (Q1R418)
- Escherichia coli O127:H6 (strain E2348/69 / EPEC): rhaM (B7UNM2)
- Escherichia coli O139:H28 (strain E24377A / ETEC): rhaM (A7ZUB2)
- Escherichia coli O157:H7: rhaM (Q8X8A2)
- Escherichia coli O157:H7 (strain EC4115 / EHEC): rhaM (B5YZ38)
- Escherichia coli O17:K52:H18 (strain UMN026 / ExPEC): rhaM (B7NFJ9)
- Escherichia coli O1:K1 / APEC: rhaM (A1AI78)
- Escherichia coli O45:K1 (strain S88 / ExPEC): rhaM (B7MI33)
- Escherichia coli O6:H1 (strain CFT073 / ATCC 700928 / UPEC): rhaM (Q8FBE2)
- Escherichia coli O6:K15:H31 (strain 536 / UPEC): rhaM (Q0TAG2)
- Escherichia coli O7:K1 (strain IAI39 / ExPEC): rhaM (B7NUA7)
- Escherichia coli O8 (strain IAI1): rhaM (B7M6V3)
- Escherichia coli O81 (strain ED1a): rhaM (B7MQZ1)
- Escherichia coli O9:H4 (strain HS): rhaM (A8A704)
- Escherichia fergusonii (strain ATCC 35469 / DSM 13698 / CCUG 18766 / IAM 14443 / JCM 21226 / LMG 7866 / NBRC 102419 / NCTC 12128 / CDC 0568-73): rhaM (B7LVE3)
- Flavobacterium johnsoniae (strain ATCC 17061 / DSM 2064 / JCM 8514 / BCRC 14874 / CCUG 350202 / NBRC 14942 / NCIMB 11054 / UW101) (Cytophaga johnsonae): rhaM (A5FC30)
- Formosa agariphila (strain DSM 15362 / KCTC 12365 / LMG 23005 / KMM 3901 / M-2Alg 35-1): rhaM (T2KM13)
- Gillisella ampelina (strain ATCC BAA-846 / DSM 112012 / S4) (Agrobacterium vitis): rhaM (B9K2Z2)
- Jannaschia sp. (strain CCS1): rhaM (Q28P47)
- Klebsiella pneumoniae subsp. pneumoniae (strain ATCC 700721 / MGH 78578): rhaM (A6TGA0)
- Klebsiella variicola (strain 342) (Klebsiella pneumoniae): rhaM (B5XZ60)
- Lachnoclostridium phytofermentans (strain ATCC 700394 / DSM 18823 / ISDg) (Clostridium phytofermentans): rhaM (A9KN28)
- Lactiplantibacillus plantarum (strain ATCC BAA-793 / NCIMB 8826 / WCFS1) (Lactobacillus plantarum): rhaM (Q88S50)
- Leptothrix cholodnii (strain ATCC 51168 / LMG 8142 / SP-6) (Leptothrix discophora (strain SP-6)): rhaM (B1Y3E6)
- Ligilactobacillus salivarius (strain UCC118) (Lactobacillus salivarius): rhaM (Q1WRE3)
- Listeria innocua serovar 6a (strain ATCC BAA-680 / CLIP 11262): rhaM (Q926R3)
- Listeria monocytogenes serotype 4b (strain F2365): rhaM (Q71VR6)
- Listeria monocytogenes serovar 1/2a (strain ATCC BAA-679 / EGD-e): rhaM (Q8Y3I9)
- Mannheimia succiniciproducens (strain KCTC 0769BP / MBEL55E): rhaM (Q65Q29)
- Mesorhizobium japonicum (strain LMG 29417 / CECT 9101 / MAFF 303099) (Mesorhizobium loti (strain MAFF 303099)): rhaM (Q98B72)
- Oceanobacillus iheyensis (strain DSM 14371 / CIP 107618 / JCM 11309 / KCTC 3954 / HTE831): rhaM (Q8ESX3)
- Opitutus terrae (strain DSM 11246 / JCM 15787 / PB90-1): rhaM (B1ZR75)
- Paraburkholderia phymatum (strain DSM 17167 / CIP 108236 / LMG 21445 / STM815) (Burkholderia phymatum): rhaM (B2JLI5)
- Paraburkholderia phytofirmans (strain DSM 17436 / LMG 22146 / PsJN) (Burkholderia phytofirmans): rhaM (B2TFM4)
- Paraburkholderia xenovorans (strain LB400): rhaM (Q13LW8)
- Pectobacterium atrosepticum (strain SCRI 1043 / ATCC BAA-672) (Erwinia carotovora subsp. atroseptica): rhaM (Q6DA26)
- Pectobacterium carotovorum subsp. carotovorum (strain PC1): rhaM (C6DJR0)
- Phocaeicola vulgatus (strain ATCC 8482 / DSM 1447 / JCM 5826 / CCUG 4940 / NBRC 14291 / NCTC 11154) (Bacteroides vulgatus): rhaM (A6KWR4)
- Rhizobium etli (strain ATCC 51251 / DSM 11541 / JCM 21823 / NBRC 15573 / CFN 42): rhaM (Q2K0S6)
- Rhizobium johnstonii (strain DSM 114642 / LMG 32736 / 3841) (Rhizobium leguminosarum bv. viciae): rhaM (Q1M5X7)
- Rhizobium leguminosarum bv. trifolii: rhaM (Q7BSH1)
- Rhizobium meliloti (strain 1021) (Ensifer meliloti) (Sinorhizobium meliloti): rhaM (Q92S07)
- Roseobacter denitrificans (strain ATCC 33942 / OCh 114) (Erythrobacter sp. (strain OCh 114)) (Roseobacter denitrificans): rhaM (Q164K6)
- Salmonella agona (strain SL483): rhaM (B5F0M4)
- Salmonella arizonae (strain ATCC BAA-731 / CDC346-86 / RSK2980): rhaM (A9MI70)
- Salmonella choleraesuis (strain SC-B67): rhaM (Q57HH3)
- Salmonella dublin (strain CT_02021853): rhaM (B5FP36)
- Salmonella enteritidis PT4 (strain P125109): rhaM (B5QWX9)
- Salmonella gallinarum (strain 287/91 / NCTC 13346): rhaM (B5RFC8)
- Salmonella heidelberg (strain SL476): rhaM (B4TBX8)
- Salmonella newport (strain SL254): rhaM (B4SZY8)
- Salmonella paratyphi A (strain AKU_12601): rhaM (B5BJG3)
- Salmonella paratyphi A (strain ATCC 9150 / SARB42): rhaM (Q5PKG7)
- Salmonella paratyphi B (strain ATCC BAA-1250 / SPB7): rhaM (A9MZC2)
- Salmonella schwarzengrund (strain CVM19633): rhaM (B4TPQ4)
- Salmonella typhi: rhaM (Q8XF56)
- Salmonella typhimurium (strain LT2 / SGSC1412 / ATCC 700720): rhaM (Q7CPC4)
- Shigella boydii serotype 18 (strain CDC 3083-94 / BS512): rhaM (B2TVP4)
- Shigella boydii serotype 4 (strain Sb227): rhaM (Q31U88)
- Shigella dysenteriae serotype 1 (strain Sd197): rhaM (Q32A67)
- Shigella flexneri: rhaM (Q83IU5)
- Shigella flexneri serotype 5b (strain 8401): rhaM (Q0SZ91)
- Shigella sonnei (strain Ss046): rhaM (Q3YV75)
- Shouchella clausii (strain KSM-K16) (Alkalihalobacillus clausii): rhaM (Q5WL37)
- Sinorhizobium fredii (strain NBRC 101917 / NGR234): rhaM (C3MFZ6)
- Sinorhizobium medicae (strain WSM419) (Ensifer medicae): rhaM (A6U608)
- Tolumonas auensis (strain DSM 9187 / NBRC 110442 / TA 4): rhaM (C4LCV3)
- Verminephrobacter eiseniae (strain EF01-2): rhaM (A1WJR4)
- Yersinia pestis: rhaM (Q0WJY2)
- Yersinia pestis (strain Pestoides F): rhaM (A4TRT4)
- Yersinia pestis bv. Antiqua (strain Angola): rhaM (A9QYS5)
- Yersinia pestis bv. Antiqua (strain Antiqua): rhaM (Q1C0V2)
- Yersinia pestis bv. Antiqua (strain Nepal516): rhaM (Q1CEA9)
- Yersinia pseudotuberculosis serotype I (strain IP32953): rhaM (Q66FF7)
- Yersinia pseudotuberculosis serotype IB (strain PB1/+): rhaM (B2K1V8)
- Yersinia pseudotuberculosis serotype O:1b (strain IP 31758): rhaM (A7FN85)
- Yersinia pseudotuberculosis serotype O:3 (strain YPIII): rhaM (B1JND2)

This is EC 5.1.3.32, L-rhamnose mutarotase.
Other names: rhamnose 1-epimerase; type-3 mutarotase
Class: Isomerases (EC 5.-.-.-) > Racemases and epimerases (EC 5.1.-.-) > Acting on carbohydrates and derivatives (EC 5.1.3.-)
Comments:
- The enzyme is specific for L-rhamnopyranose.
- Formerly EC 5.1.3.n3.
